# Pyrimidine/purine nucleoside phosphorylase (gene PPNP, UniProt Q186L5, HMDBP13341); also called Adenosine phosphorylase, Cytidine phosphorylase, Guanosine phosphorylase, Inosine phosphorylase, Thymidine phosphorylase, Uridine phosphorylase, Xanthosine phosphorylase

Organism: Clostridioides difficile 630
EC: 2.4.2.1, 2.4.2.2
Specific function: Catalyzes the phosphorolysis of diverse nucleosides, yielding D-ribose 1-phosphate and the respective free bases. Can use uridine, adenosine, guanosine, cytidine, thymidine, inosine and xanthosine as substrates. Also catalyzes the reverse reactions.
Domains: Ppnp (PF06865)

## Associated metabolites
D-Ribose 1-phosphate

## Pathways
Biosynthesis of secondary metabolites (map01110); Purine metabolism (map00230); Pyrimidine metabolism (map00240)

## Gene Ontology
Molecular function: purine-nucleoside phosphorylase activity; pyrimidine-nucleoside phosphorylase activity; thymidine phosphorylase activity; uridine phosphorylase activity; guanosine phosphorylase activity

## References
PMID 16804543